A KEGG ortholog group

## Functional classification
- KEGG Orthology (KO) > Brite Hierarchies > Protein families: signaling and cellular processes > Transporters
- Transporters > Solute carrier family (SLC) > SLC35: Nucleoside-sugar transporter

The ortholog described above: solute carrier family 35 (probable UDP-sugar transporter), member A5
KEGG ortholog K15274
Symbol: SLC35A5

## Genes in model organisms
- Homo sapiens (human): SLC35A5
- Mus musculus (house mouse): Slc35a5
- Rattus norvegicus (rat): Slc35a5
- Danio rerio (zebrafish): slc35a5

## Cross-references
- GO: 0005351 0005338
- TC: 2.A.7.12

## References
- Ishida N and Kawakita M. Molecular physiology and pathology of the nucleotide sugar transporter family (SLC35). Pflugers Arch 447:768-75 (2004) PMID:12759756
